*Methionine Metabolism in Trypanosoma cruzi Dm28c
Subsystem of iIS312_Trypomastigote, a genome-scale metabolic model of Trypanosoma cruzi Dm28c. It holds 4 reactions and 6 genes.

- 1 2 dihydroxy 3 keto 5 methylthiopentene + O2 => 2-keto-4-methylthiobutyrate + Formate in the cytosol. 1 2 dihydroxy 3 keto 5 methylthiopentene dioxygenase  2 keto 4 methylthiobutyrate, encoded by TCDM_02425 or TCDM_08011.
- S-Adenosyl-L-homocysteine + H2O => Adenosine + L-Homocysteine in the cytosol. Adenosylhomocysteinase (EC 3.3.1.1), encoded by TCDM_07587. Closed in the default model.
- ATP C10H12N5O13P3 + H2O + L-Methionine => S-Adenosyl-L-methionine + Phosphate + Diphosphate in the cytosol. Methionine adenosyltransferase (EC 2.5.1.6), encoded by TCDM_02068.
- S-Adenosyl-L-methionine + H+ => S-Adenosylmethioninamine + CO2 in the cytosol. Adenosylmethionine decarboxylase (EC 4.1.1.50), encoded by TCDM_02113 or TCDM_02116. Closed in the default model.